# Silver nitrate, toughened (USP)
KEGG drug D05840

[Properties]
* Formula: 2Ag. NO3. Cl
* Exact mass: 310.7669
* Mol weight: 313.19

[Efficacy]
* Caustic

[Classification]
* Anatomical Therapeutic Chemical (ATC) classification > D DERMATOLOGICALS > D08 ANTISEPTICS AND DISINFECTANTS > D08A ANTISEPTICS AND DISINFECTANTS > D08AL Silver compounds > D08AL01 Silver nitrate
* Anatomical Therapeutic Chemical (ATC) classification > S SENSORY ORGANS > S01 OPHTHALMOLOGICALS > S01A ANTIINFECTIVES > S01AX Other antiinfectives > S01AX02 Silver compounds
* Antimicrobials > Antibacterials > Bactericidal action > Silver compound

[Comment]
* A mixture of Silver nitrate and Silver chloride
* ATC code: D08AL01 S01AX02
* Chemical structure group: DG00429
* Product (DG00429): D01730<JP>

[Cross-references]
* CAS: 8007-31-6
* PubChem: 47207501
* LigandBox: D05840
